Ppara (MGI:MGI:104740)
GO-CAM causal activity model. Organism: Mus musculus.

Annotated activities:
- Ppara has RNA polymerase II cis-regulatory region sequence-specific DNA binding; input Gpd1 [direct assay: PMID 15232616]
- Ppara has RNA polymerase II cis-regulatory region sequence-specific DNA binding [direct assay: PMID 12015306]
- Ppara acts causally upstream of or within positive regulation of transcription by RNA polymerase II (occurs in heart; input Plin2) [direct assay, mutant phenotype: PMID 16571721]
- Ppara acts causally upstream of or within positive regulation of transcription by RNA polymerase II [genetic interaction: PMID 20385772]
- Ppara acts causally upstream of or within positive regulation of transcription by RNA polymerase II (occurs in heart; input Acox1) [direct assay, mutant phenotype: PMID 16571721]
- Ppara acts causally upstream of or within enamel mineralization [mutant phenotype: PMID 19320717]
- Ppara acts causally upstream of or within glucose metabolic process [author statement supported by traceable reference: PMID 10377439]
- Ppara acts causally upstream of or within epidermis development (results in development of epidermis) [mutant phenotype: PMID 12485431]
- Ppara acts causally upstream of or within lipid metabolic process [author statement supported by traceable reference: PMID 10377439]
- Ppara acts causally upstream of or within regulation of gene expression (input Cyp4a12a) [mutant phenotype: PMID 15313227]
- Ppara acts causally upstream of or within wound healing [mutant phenotype: PMID 11514592]
- Ppara acts causally upstream of or within positive regulation of transcription by RNA polymerase II (occurs in liver; input Plin5) [direct assay, mutant phenotype: PMID 16571721]
- Ppara acts causally upstream of or within positive regulation of transcription by RNA polymerase II (occurs in liver; input Acox1) [direct assay, mutant phenotype: PMID 16571721]
- Ppara acts causally upstream of or within positive regulation of transcription by RNA polymerase II (occurs in liver; input Plin2) [direct assay, mutant phenotype: PMID 16571721]
- Ppara acts causally upstream of or within regulation of DNA-templated transcription [author statement supported by traceable reference: PMID 10377439]
- Ppara acts causally upstream of or within positive regulation of DNA-templated transcription [mutant phenotype: PMID 15007068]
- Ppara acts causally upstream of or within positive regulation of gluconeogenesis [mutant phenotype: PMID 15232616]
- Ppara acts causally upstream of or within fatty acid metabolic process [mutant phenotype: PMID 15007068]
- Ppara acts causally upstream of or within positive regulation of transcription by RNA polymerase II (occurs in heart; input Plin5) [mutant phenotype: PMID 16571721]
- Ppara has nuclear steroid receptor activity [author statement supported by traceable reference: PMID 10377439]
- Ppara has protein binding [physical interaction: PMID 28930673]
- Ppara has protein binding; input Rxra [physical interaction: PMID 16271724]
- Ppara has protein binding; input Cpt1a [physical interaction: PMID 16271724]
- Ppara has protein binding; input Ppargc1a [physical interaction: PMID 20385772]
- Ppara has protein binding; input Lpin1 [physical interaction: PMID 20385772]
- Ppara has signaling receptor activity [direct assay: PMID 12802337]
- Ppara has transcription factor binding; occurs in liver [direct assay: PMID 15232616]
Other statements:
- Ppara (located in nucleus) [author statement supported by traceable reference: PMID 10377439]